MNXR169765: N-[(2S)-2-amino-2-carboxyethyl]-L-glutamate:NAD+ dehydrogenase (L-2,3-diaminopropanoate-forming)

Reaction: NADH (MNXM10) + 2-oxoglutarate (MNXM1368744) + H(+) (MNXM1) + (S)-2,3-diaminopropanoate (MNXM741396) = N-[(2S)-2-amino-2-carboxyethyl]-L-glutamate (MNXM163461) + NAD(+) (MNXM8) + H2O (WATER)
Mass and charge balanced.
Compounds:
- NADH (MNXM10; chebi:57945), C21H27N7O14P2, charge -2, SMILES NC(=O)C1=CN([C@@H]2O[C@H](COP(=O)([O-])OP(=O)([O-])OC[C@H]3O[C@@H](N4C=NC5=C4N=CN=C5N)[C@H](O)[C@@H]3O)[C@@H](O)[C@H]2O)C=CC1
- 2-oxoglutarate (MNXM1368744; chebi:16810), C5H4O5, charge -2, SMILES O=C([O-])CCC(=O)C(=O)[O-]
- H(+) (MNXM1; mnx:PROTON), H, charge 1, SMILES [H+]
- (S)-2,3-diaminopropanoate (MNXM741396; chebi:57721), C3H8N2O2, charge 0, SMILES N[C@@H](C[NH3+])C(=O)[O-]
- N-[(2S)-2-amino-2-carboxyethyl]-L-glutamate (MNXM163461; chebi:134610), C8H12N2O6, charge -2, SMILES N[C@@H](C[NH2+][C@@H](CCC(=O)[O-])C(=O)[O-])C(=O)[O-]
- NAD(+) (MNXM8; chebi:57540), C21H26N7O14P2, charge -1, SMILES NC(=O)C1=CC=C[N+]([C@@H]2O[C@H](COP(=O)([O-])OP(=O)([O-])OC[C@H]3O[C@@H](N4C=NC5=C4N=CN=C5N)[C@H](O)[C@@H]3O)[C@@H](O)[C@H]2O)=C1
- H2O (WATER; mnx:WATER), H2O, charge 0, SMILES [H]O[H]
EC numbers: 1.5.1.51 (N-[(2S)-2-amino-2-carboxyethyl]-L-glutamate dehydrogenase)

The same reaction in each source database:
- KEGG R11655 (N-[(2S)-2-amino-2-carboxyethyl]-L-glutamate:NAD+ dehydrogenase (L-2,3-diaminopropanoate-forming)): N-[(2S)-2-Amino-2-carboxyethyl]-L-glutamate + NAD+ + H2O <=> 2-Oxoglutarate + L-2,3-Diaminopropanoate + NADH + H+
- MetaCyc RXN-18393: N-[(2S)-2-amino-2-carboxyethyl]-L-glutamate + NAD+ + H2O => 2-oxoglutarate + L-2,3-diaminopropanoate + NADH + H+
- Rhea 51928: N-[(2S)-2-amino-2-carboxyethyl]-L-glutamate + NAD(+) + H2O = (S)-2,3-diaminopropanoate + 2-oxoglutarate + NADH + H(+)
- ModelSEED rxn42356: H2O + NAD + N-[(2S)-2-amino-2-carboxyethyl]-L-glutamate = NADH + 2-Oxoglutarate + H+ + L-2,3-Diaminopropionate
